Enzyme: Transferred to 4.2.3.4
EC 4.6.1.3
Class: Lyases > Phosphorus-oxygen lyases > Phosphorus-oxygen lyases (only sub-subclass identified to date)

Comment:
* Transferred entry: 3-dehydroquinate synthase. Now EC 4.2.3.4, 3-dehydroquinate synthase

History:
* EC 4.6.1.3 created 1978, deleted 2000
